Regulon: PsrA regulon
Species: Shewanella woodyi ATCC 51908
Database: RegPrecise 3
Biological process: Fatty acid degradation
Effector: Oleate
Regulator family: TetR
Regulator locus tag: Swoo_2543
Regulog: PsrA - Shewanellaceae
Regulator type: Transcription factor
Regulation mode: repressor
Size: 24 genes in 17 operons
Method: comparative genomics reconstruction; positions are relative to the first gene's start codon

Regulated operons:
- SO2935. Site: AATTAATCATTTGTTTTAAA at -86 (score 5.1). Genes: SO2935 (Swoo_2905): oxidoreductase, short-chain dehydrogenase/reductase family.
- SO0080. Site: AGTCAAACGCATGTTTGAAT at -50 (score 5.7). Genes: SO0080 (Swoo_4857): thioesterase superfamily protein.
- acdH. Site: ATTAAAACAACTGTTTTAAT at -40 (score 6.1). Genes: acdH (Swoo_2323): acyl-CoA dehydrogenase family protein.
- sdhC-sdhD-sdhA-sdhB. Site: ATTTAAATAACCGTTTAAAT at -351 (score 5.7). Genes: sdhC (Swoo_1833): succinate dehydrogenase, cytochrome b556 subunit; sdhD (Swoo_1834): succinate dehydrogenase subunit D; sdhA (Swoo_1835): succinate dehydrogenase, flavoprotein subunit; sdhB (Swoo_1836): succinate dehydrogenase, iron-sulfur protein.
- echH. Site: AATTAAACACTTGTTTGAAT at -78 (score 6.1). Genes: echH (Swoo_4199): enoyl-CoA hydratase/isomerase family protein.
- gltA. Site: ATTTAAACGGTTATTTAAAT at -100 (score 5.7). Genes: gltA (Swoo_1832): citrate synthase.
- etfB-etfA. Site: ATACAAACGGGCGTTTGAAA at -123 (score 5.4). Genes: etfB (Swoo_3236): electron transfer flavoprotein, beta subunit; etfA (Swoo_3235): electron transfer flavoprotein, alpha subunit.
- aceB. Site: ATTGAAACGCTTGTTTAAAC at -536 (score 5.3). Genes: aceB (Swoo_1528): malate synthase A.
- fadB-fadA. Site: AATCAAACAAGTGTTTAAAT at -166 (score 6.1). Genes: fadB (Swoo_0021): fatty oxidation complex, alpha subunit; fadA (Swoo_0020): fatty oxidation complex, beta subunit.
- fadD2. Site: ATCTAAACACCTGTTTGATT at -95 (score 5.7). Genes: fadD2 (Swoo_3995): long-chain-fatty-acid--CoA ligase.
- fadE2. Site: ATTTAAACGTTTGTTTTAAA at -158 (score 5.8). Genes: fadE2 (Swoo_2604): oxidoreductase, acyl-CoA dehydrogenase family.
- fadI-fadJ. Site: AACCAAACAAGTGTTTAAAA at -170 (score 5.4). Genes: fadI (Swoo_3027): fatty oxidation complex, beta subunit; fadJ (Swoo_3026): fatty oxidation complex, alpha subunit.
- fadE3. Site: ATTCAAACAATTGTTTAAAT at -98 (score 6.2). Genes: fadE3 (Swoo_1504): acyl-CoA dehydrogenase.
- fadD1. Site: ATTAAAACGCCTGTATGAAT at -134 (score 5.7). Genes: fadD1 (Swoo_2110): long-chain-fatty-acid--CoA ligase.
- fadH. Sites: TTTAAATCAGTTGTTTTAAA at -31 (score 5); TTTTAAAAGGATGTTTGAAT at -18 (score 5.4). Genes: fadH (Swoo_2300): NADP-dependent 2,4-dienoyl-CoA reductase.
- psrA-fadE1. Site: ATTTAAACGAGTGTTTTAAA at -41 (score 5.9). Genes: psrA (Swoo_2543): fatty acid degradation transcriptional regulator, TetR family; fadE1 (Swoo_2542): oxidoreductase, acyl-CoA dehydrogenase family.
- etfD. Site: ATTAAAACACCCGTTTAACG at -45 (score 5.2). Genes: etfD (Swoo_4794): electron-transferring-flavoprotein dehydrogenase.
